Insulin resistance
Signed signalling graph, receptors to effectors. Organism: Homo sapiens.

INS activates (+) INSR; SREBF1; NR1H3
NR1H3 (any of NR1H3, NR1H2) activates (+) SREBF1
INSR activates (+) IRS2; IRS1
IRS1 activates (+) PIK3R5
PPP1CA (any of PPP1CA, PPP1CB, PPP1CC, PPP1R3A, PPP1R3C, PPP1R3D, PPP1R3B, PPP1R3E) activates (+) GYS1
PPP1CA (any of PPP1CA, PPP1CB, PPP1CC, PPP1R3A, PPP1R3C, PPP1R3D, PPP1R3B, PPP1R3E) inhibits (-) PYGB
PYGB (any of PYGB, PYGL, PYGM) activates (+) D-glucopyranose
INS activates (+) INSR; RPS6KA6
RPS6KA6 (any of RPS6KA6, RPS6KA1, RPS6KA2, RPS6KA3) activates (+) PPP1CA
ceramide activates (+) PRKCB; PPP2R4
PPP2R4 inhibits (-) AKT2
PRKCB (any of PRKCB, PRKCD, PRKCQ) inhibits (-) IRS1
PTPN1 (any of PTPN1, PTPN11, PTPRF) inhibits (-) INSR; IRS1
diglyceride activates (+) PRKCE; IKBKB
PRKCE activates (+) MAPK8
MAPK8 (any of MAPK8, MAPK9, MAPK10) inhibits (-) IRS2
IRS2 activates (+) PIK3R5
PIK3R5 (any of PIK3R5, PIK3CA, PIK3CB, PIK3CD, PIK3CG, PIK3R1, PIK3R2, PIK3R3) activates (+) Angiogenesis / Endocytosis / Inflammatory response / Stress response
D-fructose activates (+) MLXIP; PPARGC1B
PPARGC1B activates (+) MLXIP; SREBF1
SREBF1 activates (+) ACACB
MLXIP (any of MLXIP, MLXIPL, MLX) activates (+) ACACB
ACACB activates (+) Fatty acid metabolism
FOXO1 activates (+) PCK1; G6PC
G6PC (any of G6PC1, G6PC2, G6PC3) activates (+) D-glucopyranose
PCK1 (any of PCK1, PCK2) activates (+) D-glucopyranose
INS activates (+) INSR
INSR activates (+) IRS1; OGT
PTEN inhibits (-) 1-phosphatidyl-1D-myo-inositol 3,4,5-trisphosphate
MGEA5 inhibits (-) OGT
GSK3B inhibits (-) GYS1
GYS1 (any of GYS1, GYS2) activates (+) starch
TRIB3 inhibits (-) AKT2
AKT2 activates (+) Glycogen biosynthesis
PRKAG2 (any of PRKAG2, PRKAG3, PRKAA1, PRKAA2, PRKAB1, PRKAB2, PRKAG1) inhibits (-) ACACB
PRKCB inhibits (-) INSR
INSR activates (+) IRS1
malonyl-CoA inhibits (-) CPT1A
CPT1A activates (+) Fatty acid metabolism
ceramide activates (+) PPP2R4
D-glucopyranose activates (+) PPP2R4
MTOR activates (+) RPS6KB1
RPS6KB1 (any of RPS6KB1, RPS6KB2) inhibits (-) IRS1
PIK3R5 (any of PIK3R5, PIK3CA, PIK3CB, PIK3CD, PIK3CG, PIK3R1, PIK3R2, PIK3R3) activates (+) PRKCZ
PRKCZ activates (+) Inflammatory response
PPARGC1A activates (+) PPARA
PPARA activates (+) TRIB3
malonyl-CoA inhibits (-) CPT1B
CPT1B activates (+) Fatty acid metabolism
OGT activates (+) GSK3B; NR1H3; MLXIP
OGT inhibits (-) IRS1; PIK3R5; PDPK1; AKT3; NOS3
PIK3R5 (any of PIK3R5, PIK3CA, PIK3CB, PIK3CD, PIK3CG, PIK3R1, PIK3R2, PIK3R3) activates (+) 1-phosphatidyl-1D-myo-inositol 3,4,5-trisphosphate
1-phosphatidyl-1D-myo-inositol 3,4,5-trisphosphate activates (+) PDPK1
PDPK1 activates (+) AKT3
AKT3 (any of AKT3, AKT1, AKT2) activates (+) NOS3
AKT3 (any of AKT3, AKT1, AKT2) inhibits (-) GSK3B; FOXO1
FOXO1 activates (+) Autophagy
GYS1 (any of GYS1, GYS2) activates (+) OGT; G00369
NOS3 activates (+) nitric oxide
MLXIP (any of MLXIP, MLXIPL, MLX) activates (+) Transcription regulation
SREBF1 activates (+) Lipid metabolism

Genes (96): ACACB, AKT1, AKT2, AKT3, CPT1A, CPT1B, CREB1, CREB3, CREB3L1, CREB3L2, CREB3L3, CREB3L4, CREB5, CRTC2, FOXO1, G6PC1, G6PC2, G6PC3, GSK3B, GYS1, GYS2, IKBKB, IL6, INS, INSR, IRS1, IRS2, MAPK10, MAPK8, MAPK9, MLX, MLXIP, MLXIPL, MTOR, NFKB1, NFKBIA, NOS3, NR1H2, NR1H3, OGA, OGT, PCK1, PCK2, PDPK1, PIK3CA, PIK3CB, PIK3CD, PIK3CG, PIK3R1, PIK3R2, PIK3R3, PIK3R5, PPARA, PPARGC1A, PPARGC1B, PPP1CA, PPP1CB, PPP1CC, PPP1R3A, PPP1R3B, PPP1R3C, PPP1R3D, PPP1R3E, PRKAA1, PRKAA2, PRKAB1, PRKAB2, PRKAG1, PRKAG2, PRKAG3, PRKCB, PRKCD, PRKCE, PRKCQ, PRKCZ, PTEN, PTPA, PTPN1, PTPN11, PTPRF, PYGB, PYGL, PYGM, RELA, RPS6KA1, RPS6KA2, RPS6KA3, RPS6KA6, RPS6KB1, RPS6KB2, SOCS3, SREBF1, STAT3, TNF, TNFRSF1A, TRIB3